MNXR186220: vanillate O-demethylase

Reaction: 3,4-dihydroxybenzoate = a tetrahydrofolate + vanillate
Not balanced or not checked.
Compounds:
- 3,4-dihydroxybenzoate (MNXM1137687; chebi:36241), C7H5O4, charge -1, SMILES O=C([O-])C1=CC(O)=C(O)C=C1
- a tetrahydrofolate (MNXM13027; metacycM:THF-GLU-N), C19H21N7O5*, charge -1, SMILES [*]C(=O)CC[C@H](NC(=O)C1=CC=C(NC[C@H]2CNC3=C(N2)C(=O)NC(N)=N3)C=C1)C(=O)[O-]
- vanillate (MNXM982; chebi:16632), C8H7O4, charge -1, SMILES COC1=C(O)C=CC(C(=O)[O-])=C1

The same reaction in each source database:
- ModelSEED rxn45294 (vanillate O-demethylase): Vanillate + THF-GLU-N = Protocatechuate
